Wnt/Beta-Catenin Signaling
Aberrant Wnt/Beta-Catenin Pathway Activation in Dialysate-Induced Peritoneal Fibrosis. Yuanyuan Guo, et al. Front Pharmacol. 2017;8:774. PMC5670149, F1

Overview of Wnt/β-Catenin Signaling. Without Wnt ligands, cytoplasmic β-catenin is phosphorylated by a destruction complex. Phosphorylated β-catenin is then ubiquitinated and destructed by the proteasome ultimately. Once activated, Wnt proteins bind to their receptors and induce a series of downstream signaling events which lead to the disassembly of the destruction complex, resulting in dephosphorylation of β-catenin. Accumulated β-catenin then translocates into the nucleus, where they bind to T cell factor (TCF)/Lymphoid enhancer-binding factor (LEF) to stimulate the transcription of Wnt target genes, including fibrosis-related gene expression, such as Fibronectin, Matrix Metallo Proteinases-7 (MMP-7), Twist, and Snail. In addition, Wnt/β-Catenin and TGF-β signaling converge at the promoter, where Smads, β-Catenin, and LEF/TCF form a complex to coregulate specific genes expression. β-catenin is further stabilized in the cytoplasm by the action of TGF-β to signal through phosphatidyl inositol 3-kinase (PI3K).

Possible Homo sapiens genes, matched automatically to the figure's text: LRP5, LRP6, SMAD2, APC, CTNNB1, ILK, SMAD4, SMAD3
